Rfk (MGI:MGI:1914688)
GO-CAM causal activity model. Organism: Mus musculus.

Annotated activities:
- Rfk acts causally upstream of or within positive regulation of NAD(P)H oxidase activity [GO_REF:0000008]
- Rfk acts causally upstream of or within reactive oxygen species metabolic process [PMID 19641494]
- Rfk acts causally upstream of or within apoptotic process [GO_REF:0000008]
- Rfk has protein binding; input Tnfrsf1a [PMID 19641494]
- Rfk has protein binding; input Tradd [PMID 19641494]
- Rfk has riboflavin kinase activity [PMID 12614612]
Other statements:
- Rfk (located in mitochondrion) [PMID 18614015]
- positive regulation of NAD(P)H oxidase activity